1,2-di-(9Z-octadecenoyl)-sn-glycerol + H2O = 2-(9Z-octadecenoyl)-glycerol + (9Z)-octadecenoate + H(+)
Rhea reaction RHEA:38511

Left side:
- 1,2-di-(9Z-octadecenoyl)-sn-glycerol [1,2-dioleoyl-sn-glycerol]: CHEBI:52333; formula C39H72O5, charge 0; SMILES CCCCCCCC/C=C\CCCCCCCC(=O)OC[C@H](CO)OC(=O)CCCCCCC/C=C\CCCCCCCC
- H2O [water]: CHEBI:15377; formula H2O, charge 0; SMILES O
Right side:
- 2-(9Z-octadecenoyl)-glycerol [2-oleoylglycerol]: CHEBI:73990; formula C21H40O4, charge 0; SMILES CCCCCCCC/C=C\CCCCCCCC(=O)OC(CO)CO
- (9Z)-octadecenoate [oleate]: CHEBI:30823; formula C18H33O2, charge -1; SMILES CCCCCCCC/C=C\CCCCCCCC(=O)[O-]
- H(+) [hydron]: CHEBI:15378; formula H, charge 1; SMILES [H+]
Reaction SMILES (left to right): CCCCCCCC/C=C\CCCCCCCC(=O)OC[C@H](CO)OC(=O)CCCCCCC/C=C\CCCCCCCC.[H]O[H]>>CCCCCCCC/C=C\CCCCCCCC(=O)OC(CO)CO.CCCCCCCC/C=C\CCCCCCCC(=O)[O-].[H+]
Status: approved, chemically balanced.
Gene Ontology function: GO:0120516 diacylglycerol lipase activity
Specific form of: a 1,2-diacyl-sn-glycerol + H2O = a 2-acylglycerol + a fatty acid + H(+) (RHEA:33275); 1,2-di-(9Z-octadecenoyl)-sn-glycerol + H2O = (9Z-octadecenoyl)-glycerol + (9Z)-octadecenoate + H(+) (RHEA:39935)

Enzymes curated in Swiss-Prot (11 proteins, 5 organisms):
- Homo sapiens (Human): LIPC, Hepatic triacylglycerol lipase (P11150; physiological direction left-to-right; by similarity); DAGLB, Diacylglycerol lipase-beta (Q8NCG7; physiological direction left-to-right; experimental; PMID:14610053); DAGLA, Diacylglycerol lipase-alpha (Q9Y4D2; physiological direction left-to-right; experimental; PMID:14610053)
- Mus musculus (Mouse): Lipc, Hepatic triacylglycerol lipase (P27656; physiological direction left-to-right; by similarity); Dagla, Diacylglycerol lipase-alpha (Q6WQJ1; physiological direction left-to-right; experimental; PMID:17584991); Daglb, Diacylglycerol lipase-beta (Q91WC9; by similarity)
- Rattus norvegicus (Rat): Lipc, Hepatic triacylglycerol lipase (P07867; physiological direction left-to-right; experimental; PMID:1865764); Daglb, Diacylglycerol lipase-beta (P0C1S9; physiological direction left-to-right; by similarity); Dagla, Diacylglycerol lipase-alpha (Q5YLM1; physiological direction left-to-right; by similarity)
- Bos taurus (Bovine): LIPC, Hepatic triacylglycerol lipase (Q3SZ79; physiological direction left-to-right; by similarity)
- Oryctolagus cuniculus (Rabbit): LIPC, Hepatic triacylglycerol lipase (O46559; physiological direction left-to-right; by similarity)

Literature: PMID:14610053, PMID:1865764
